VDAC2: pathway-derived functional interactions
Reactome functional interaction network. Organism: Homo sapiens.

- VDAC2 is functionally linked, without direction, to [same complex, shared input] ATG12, ATG5, ATG9A, MAP1LC3A, MAP1LC3B, OPTN, SQSTM1, TBK1.